MNXR100608: Heptosyltransferase (LPS core synthesis) (heptosyl-(1->3Hep2)-glucosyl-(1->4Hep1)-heptosyl-(1->3)-heptosyl-(1->5)-kdo2-lipidA)

Reaction: ADP-L-glycero-beta-D-manno-heptose (MNXM1108522) + Glucosyl-heptosyl-heptosyl-kdo2-lipidA (MNXM148266) = Heptosyl-glucosyl-heptosyl-heptosyl-kdo2-lipidA (MNXM147479) + ADP (MNXM40333)
Not balanced or not checked.
Compounds:
- ADP-L-glycero-beta-D-manno-heptose (MNXM1108522; chebi:61506), C17H25N5O16P2, charge -2, SMILES NC1=C2N=CN([C@@H]3O[C@H](COP(=O)([O-])OP(=O)([O-])O[C@@H]4O[C@H]([C@@H](O)CO)[C@@H](O)[C@H](O)[C@@H]4O)[C@@H](O)[C@H]3O)C2=NC=N1
- Glucosyl-heptosyl-heptosyl-kdo2-lipidA (MNXM148266; biggM:ghhlipa)
- Heptosyl-glucosyl-heptosyl-heptosyl-kdo2-lipidA (MNXM147479; biggM:hghhlipa)
- ADP (MNXM40333; chebi:456216), C10H12N5O10P2, charge -3, SMILES NC1=NC=NC2=C1N=CN2[C@@H]1O[C@H](COP(=O)([O-])OP(=O)([O-])[O-])[C@@H](O)[C@H]1O

The same reaction in each source database:
- BiGG HEPT5 (Heptosyltransferase (LPS core synthesis) (heptosyl-(1->3Hep2)-glucosyl-(1->4Hep1)-heptosyl-(1->3)-heptosyl-(1->5)-kdo2-lipidA)): ADP C10H12N5O10P2 + H+ + Heptosyl-glucosyl-heptosyl-heptosyl-kdo2-lipidA = ADP-L-glycero-D-manno-heptose + Glucosyl-heptosyl-heptosyl-kdo2-lipidA
